RNA Polymerase III Transcription Initiation From Type 3 Promoter

Organism: Homo sapiens
Source: Reactome R-HSA-76071

Part of: RNA Polymerase III Transcription Initiation

The metazoan-specific type 3 promoters, which are exemplified by the human U6 promoter, recruit a complex variously called the snRNA activating protein complex (SNAPc) (Sadowski et al., 1993), the PSE binding protein (PBP) (Waldschmidt et al., 1991), or the PSE transcription factor (PTF) (Murphy et al., 1992). The complex contains five types of subunits and binds to the PSE. Type 3 promoters also recruit Brf2-TFIIIB through a combination of protein-protein contacts with SNAPc and a direct association of the TBP component of Brf2-TFIIIB with the TATA box. This then allows RNA polymerase III to join the complex.
The down stream element (DSE) of type 3 promoters, which enhances transcription from the core promoter, almost invariably contains an octamer sequence and an SPH element (also called NONOCT element)(Cheung et al., 1993; Danzeiser et al., 1993; Kunkel et al., 1996; Myslinski et al., 1992). The octamer sequence recruits the POU domain protein Oct-1 (Herr et al., 1988; Sturm et al., 1988), and the SPH element recruits a zinc finger protein known as Staf or SPH binding factor (SBF), which has been cloned from humans (Myslinski et al., 1998; Rincon et al., 1998).
References, PMID: 8979085, 9705341, 1868835, 1535687, 8336708, 2853685, 8339931, 9776743, 2905684

Steps in order:

Reaction 1: Binding of SNAPc, Oct-1, and Staf to Type 3 Promoter
SNAPc binds specifically to the PSE. This binding is mediated in part by an unusual Myb domain within SNAP190 (Mittal et al., 1999; Wong et al., 1998). However, even though a SNAP190 segment consisting of just the Myb domain binds DNA, within the complex the Myb domain is not sufficient for binding. The smallest characterized subassembly of SNAPc subunits that binds specifically to DNA consists of SNAP190 aa 84-505, SNAP43 aa 1-268, and SNAP50 (Ma and Hernandez, 2000). Consistent with the requirement for parts of SNAP190 and SNAP50 for DNA binding, UV cross-linking experiments suggest that both SNAP190 (Yoon et al., 1995) and SNAP50 (Henry et al., 1996) are in close contact with DNA.
The binding of SNAPc to the PSE is stabilized by a number of cooperative interactions with other members of the transcription initiation complex including Oct-1, TBP, and Brf2.
The binding of SNAPc to the core promoter is stabilized by a direct protein-protein contact with the Oct-1 POU domain.
SNAPc does not bind very efficiently to the PSE on its own. It contains a damper of DNA binding that resides within the C-terminal two thirds of SNAP190 and/or SNAP45, because a subcomplex of SNAPc (mini-SNAPc) lacking these sequences binds much more efficiently to DNA than complete SNAPc (Mittal et al., 1999). The damper within SNAPc is deactivated, probably through a conformational change, by a direct protein-protein contact with the Oct-1 POU domain. The transcription initiation complex is illustrated in Figure 6. The protein-protein contact between the Oct-1 POU domain and SNAPc involves a glutamic acid at position 7 within the Oct-1 POUS domain and a lysine at position 900 within SNAP190, which are symbolized in Figure 6 by small triangles (Ford et al., 1998; Hovde et al., 2002; Mittal et al., 1999). The octamer sequence within the DSE and the PSE are separated by more than 150 base pairs, but the direct protein-protein contact is rendered possible by the presence of a positioned nucleosome between the DSE and the PSE, which, as shown in the figure, probably brings into close proximity the Oct-1 POU domain and SNAPc (Stunkel et al., 1997; Zhao et al., 2001).
POU2F1 + ZNF143 + SNAPc + DNA with RNA Polymerase III Type 3 Closed Promoter → SNAPc:Oct-1:Staf:Type 3 Promoter Complex
Takes place in: nucleoplasm
Where:
  SNAPc = complex of SNAPC3, SNAPC4, SNAPC2, SNAPC1, SNAPC5
  SNAPc:Oct-1:Staf:Type 3 Promoter Complex = complex of POU2F1, ZNF143, SNAPc, DNA with RNA Polymerase III Type 3 Closed Promoter
References, PMID: 10421633, 9234698, 9418884, 7891697, 11463379, 11056176, 9003788, 11856838
Followed by: step 2

Reaction 2: Binding of TFIIIB to SNAPc:Oct-1:Staf:Type 3 Promoter Complex
The snRNA activating protein complex (SNAPc) (Sadowski et al., 1993), the PSE binding protein (PBP) (Waldschmidt et al., 1991), or the PSE transcription factor (PTF) (Murphy et al., 1992). The complex contains five types of subunits and binds to the PSE. Type 3 promoters also recruit Brf2-TFIIIB through a combination of protein-protein contacts with SNAPc and a direct association of the TBP component of Brf2-TFIIIB with the TATA box. This then allows RNA polymerase III to join the complex.
TFIIIB-Type 3 Promoter Selective Complex + SNAPc:Oct-1:Staf:Type 3 Promoter Complex → TFIIIB:SNAPc:Oct-1:Staf:Type 3 Promoter Complex
Takes place in: nucleoplasm
Where:
  TFIIIB-Type 3 Promoter Selective Complex = complex of BRF2, TBP, BDP1
  TFIIIB:SNAPc:Oct-1:Staf:Type 3 Promoter Complex = complex of TFIIIB-Type 3 Promoter Selective Complex, SNAPc:Oct-1:Staf:Type 3 Promoter Complex
References, PMID: 1535687, 1868835, 8339931
Followed by: step 3

Reaction 3: Recruitment of RNA Polymerase III to TFIIIB:SNAPc:Type 3 Promoter Complex
The binding of SNAPc to the PSE is stabilized not only by cooperative interactions with the Oct-1 POU domain, but also by cooperative interactions with TBP and Brf2 (Hinkley et al., 2003 ; Ma and Hernandez, 2002; Mittal and Hernandez, 1997). Moreover, Brf2, which cannot bind to DNA on its own, recognizes and stabilizes TBP bound to the TATA box (Cabart and Murphy, 2001; Cabart and Murphy, 2002; Ma and Hernandez, 2002). Thus, the U6 transcription initiation complex is stabilized by a complex network of protein-protein and protein-DNA interactions. Nothing is known, however, about how the complex recruits RNA polymerase III.
TFIIIB:SNAPc:Oct-1:Staf:Type 3 Promoter Complex + RNA Polymerase III Holoenzyme → RNA Polymerase III:TFIIIB:SNAPc:Type 3 Promoter Complex
Takes place in: nucleoplasm
Where:
  RNA Polymerase III Holoenzyme = complex of POLR1D, POLR2H, POLR2E, POLR2L, POLR2K, POLR3K, POLR3A, POLR1C, HsRPC6:HsRPC3:HsRPC7, POLR3B, HsRPC4:HsRPC5, POLR2F, HsRPC8:HsRPC9
  HsRPC6:HsRPC3:HsRPC7 = complex of POLR3F, POLR3C, RPC7/RPC7-like
  RPC7/RPC7-like = any of POLR3G, POLR3GL
  HsRPC4:HsRPC5 = complex of POLR3D, POLR3E
  HsRPC8:HsRPC9 = complex of POLR3H, CRCP
  RNA Polymerase III:TFIIIB:SNAPc:Type 3 Promoter Complex = complex of TFIIIB:SNAPc:Oct-1:Staf:Type 3 Promoter Complex, RNA Polymerase III Holoenzyme
References, PMID: 9027316, 12391172, 12621023, 12016223, 11564744
Followed by: step 4

Reaction 4: RNA Polymerase III Promoter Opening at Type 3 Promoters
Pol III initiation complexes open the promoter spontaneously. Indeed, this is the general case for DNA-dependent RNA polymerases. Only pol II, with its requirement for TFIIH-directed and ATP-dependent promoter opening is exceptional. TFIIH introduces a layer of mechanism that is not in the repertoire of any other transcriptase. Thus, it is pol III-mediated transcription that is, from a mechanistic perspective, most directly comparable with archaeal and also bacterial transcription.
As promoter opening has been analyzed only in the S. cerevisiae this event is Inferred from the homologous pathway in yeast.
RNA Polymerase III:TFIIIB:SNAPc:Type 3 Promoter Complex → RNA Polymerase III:TFIIIB:SNAPc:Type 3 Open Promoter Complex
Takes place in: nucleoplasm
Where:
  RNA Polymerase III:TFIIIB:SNAPc:Type 3 Open Promoter Complex = complex of DNA with RNA Polymerase III Type 3 Open Promoter, TFIIIB-Type 3 Promoter Selective Complex, RNA Polymerase III Holoenzyme, POU2F1, ZNF143, SNAPc
Leads on, in another pathway, to: RNA Polymerase III Simple Start Sequence Initiation At Type 3 Promoters (in RNA Polymerase III Abortive And Retractive Initiation); RNA Polymerase III Abortive Initiation At Type 3 Open Promoters (in RNA Polymerase III Abortive And Retractive Initiation)

Members (28): BDP1, BRF2, CRCP, POLR1C, POLR1D, POLR2E, POLR2F, POLR2H, POLR2K, POLR2L, POLR3A, POLR3B, POLR3C, POLR3D, POLR3E, POLR3F, POLR3G, POLR3GL, POLR3H, POLR3K, POU2F1, SNAPC1, SNAPC2, SNAPC3, SNAPC4, SNAPC5, TBP, ZNF143